One subsystem of iECIAI39_1322, a genome-scale metabolic model of Escherichia coli IAI39: 140 reactions and 76 genes.

1. 2',3'-cyclic-nucleotide phosphodiesterase (UMP) (periplasm), EC 3.1.4.16
   2',3'-Cyclic UMP + H2O => 3 UMP + H+  (periplasm)
   Genes: cpdB [ECIAI39_4685]
   Rhea 27879, 27881; KEGG R03538; MetaNetX MNXR94723

2. 3'-nucleotidase (UMP) (periplasm), EC 3.1.3.6
   3 UMP + H2O => Phosphate + Uridine  (periplasm)
   Genes: cpdB [ECIAI39_4685]
   Rhea 27891, 27890; KEGG R01877; MetaNetX MNXR94932

3. 2',3'-cyclic-nucleotide phosphodiesterase (CMP) (periplasm), EC 3.1.4.16
   2',3'-Cyclic CMP + H2O => 3 CMP + H+  (periplasm)
   Genes: cpdB [ECIAI39_4685]
   Rhea 27882, 27884; KEGG R03929; MetaNetX MNXR94724

4. 3'-nucleotidase (CMP) (periplasm), EC 3.1.3.6
   3 CMP + H2O => Cytidine + Phosphate  (periplasm)
   Genes: cpdB [ECIAI39_4685]
   Rhea 27895, 27897; KEGG R02370; MetaNetX MNXR94934

5. 2',3'-cyclic-nucleotide phosphodiesterase (AMP) (periplasm), EC 3.1.4.16
   2',3'-Cyclic AMP + H2O => 3 AMP + H+  (periplasm)
   Genes: cpdB [ECIAI39_4685]
   Rhea 27886, 27887; KEGG R03537; MetaNetX MNXR94722

6. 3'-nucleotidase (AMP) (periplasm), EC 3.1.3.6
   3 AMP + H2O => Adenosine + Phosphate  (periplasm)
   Genes: cpdB [ECIAI39_4685]
   Rhea 27901, 27899; KEGG R01562; MetaNetX MNXR94935

7. 2',3'-cyclic-nucleotide phosphodiesterase (GMP) (periplasm), EC 3.1.4.16
   2',3'-Cyclic GMP + H2O => Guanosine 3 phosphate + H+  (periplasm)
   Genes: cpdB [ECIAI39_4685]
   Rhea 27858, 27860; KEGG R05135; MetaNetX MNXR94725

8. 3'-nucleotidase (GMP) (periplasm), EC 3.1.3.6
   Guanosine 3 phosphate + H2O => Guanosine + Phosphate  (periplasm)
   Genes: cpdB [ECIAI39_4685]
   Rhea 27864, 27865; KEGG R02148; MetaNetX MNXR94936

9. ADPribose diphosphatase, EC 3.6.1.13
   ADPribose + H2O => AMP + 2 H+ + Alpha-D-Ribose 5-phosphate  (cytosol)
   Genes: nudE [ECIAI39_3875] or nudF [ECIAI39_3531]
   MetaNetX MNXR95480

10. Adenylate kinase, EC 2.7.4.3
   AMP + ATP <=> 2 ADP  (cytosol)
   Genes: adk [ECIAI39_0197]
   Rhea 12975, 12973; KEGG R00127; MetaNetX MNXR95450

11. Adentylate kinase (GTP), EC 2.7.4.10, 2.7.4.4
   AMP + GTP <=> ADP + GDP  (cytosol)
   Genes: adk [ECIAI39_0197]
   Rhea 29865, 29863; MetaNetX MNXR95452

12. Adenylate cyclase, EC 4.6.1.1
   ATP => CAMP + Diphosphate  (cytosol)
   Genes: cyaA [ECIAI39_2984]
   Rhea 15389, 15390; KEGG R00089; MetaNetX MNXR95444

13. 3',5'-cyclic-nucleotide phosphodiesterase, EC 3.1.4.53, 3.1.4.17
   CAMP + H2O => AMP + H+  (cytosol)
   Genes: dosP
   Rhea 25278, 25280; KEGG R00191; MetaNetX MNXR95886

14. AMP nucleosidase, EC 3.2.2.4
   AMP + H2O => Adenine + Alpha-D-Ribose 5-phosphate  (cytosol)
   Genes: amn [ECIAI39_1063]
   MetaNetX MNXR95827

15. Adenine phosphoribosyltransferase, EC 2.4.2.8, 2.4.2.7
   Adenine + 5-Phospho-alpha-D-ribose 1-diphosphate => AMP + Diphosphate  (cytosol)
   Genes: apt [ECIAI39_0202]
   Rhea 16610, 16612; KEGG R00190; MetaNetX MNXR95482

16. Adenine deaminase, EC 3.5.4.2
   Adenine + H2O + H+ => Hypoxanthine + Ammonium  (cytosol)
   Genes: ade [ECIAI39_4265]
   Rhea 23690, 23689; KEGG R01244; MetaNetX MNXR95443

17. Hypoxanthine phosphoribosyltransferase (Hypoxanthine), EC 2.4.2.8
   Hypoxanthine + 5-Phospho-alpha-D-ribose 1-diphosphate => IMP + Diphosphate  (cytosol)
   Genes: gpt [ECIAI39_0413] or hpt [ECIAI39_0125]
   Rhea 17976, 17974; KEGG R01132; MetaNetX MNXR100752

18. 5'-nucleotidase (IMP), EC 3.1.3.5, 3.1.3.99
   H2O + IMP => Inosine + Phosphate  (cytosol)
   Genes: surE [ECIAI39_2933]
   Rhea 27721, 27718; KEGG R01126; MetaNetX MNXR102030

19. Inosine hydrolase, EC 3.2.2.8, 3.2.2.2, 3.2.2.1
   H2O + Inosine => Hypoxanthine + D-Ribose  (cytosol)
   Genes: rihC [ECIAI39_0031]
   Rhea 16658, 16657; KEGG R01770; MetaNetX MNXR100844

20. Hypoxanthine dehydrogenase, EC 1.17.1.4
   H2O + Hypoxanthine + NAD+ => H+ + NADH + Xanthine  (cytosol)
   Genes: xdhA [ECIAI39_3281] and xdhB [ECIAI39_3282] and xdhC [ECIAI39_3283]
   Rhea 24671, 24672; KEGG R01768; MetaNetX MNXR100747

21. Purine-nucleoside phosphorylase (Xanthosine), EC 2.4.2.1, 2.4.2.-
   Phosphate + Xanthosine <=> Alpha-D-Ribose 1-phosphate + Xanthine  (cytosol)
   Genes: xapA [ECIAI39_2550]
   Rhea 27639, 27638; KEGG R02297; MetaNetX MNXR103349

22. Purine-nucleoside phosphorylase (Adenosine), EC 2.4.2.1
   Adenosine + Phosphate <=> Adenine + Alpha-D-Ribose 1-phosphate  (cytosol)
   Genes: deoD [ECIAI39_4916]
   Rhea 27644, 27645; KEGG R01561; MetaNetX MNXR103343

23. Purine-nucleoside phosphorylase (Deoxyadenosine), EC 2.4.2.1
   Deoxyadenosine + Phosphate <=> 2-Deoxy-D-ribose 1-phosphate + Adenine  (cytosol)
   Genes: deoD [ECIAI39_4916]
   Rhea 27743, 27742; KEGG R02557; MetaNetX MNXR103344

24. Deoxyuridine phosphorylase, EC 2.4.2.3, 2.4.2.1, 2.4.2.4, 2.4.2.2
   Deoxyuridine + Phosphate <=> 2-Deoxy-D-ribose 1-phosphate + Uracil  (cytosol)
   Genes: deoA [ECIAI39_4914] or deoD [ECIAI39_4916]
   Rhea 22825, 22824; KEGG R02484; MetaNetX MNXR97818

25. Purine-nucleoside phosphorylase (Deoxyguanosine), EC 2.4.2.1, 2.4.2.4
   Deoxyguanosine + Phosphate <=> 2-Deoxy-D-ribose 1-phosphate + Guanine  (cytosol)
   Genes: xapA [ECIAI39_2550] or deoD [ECIAI39_4916]
   Rhea 27741, 27738; KEGG R01969; MetaNetX MNXR103346

26. Purine-nucleoside phosphorylase (Deoxyinosine), EC 2.4.2.1, 2.4.2.4
   Deoxyinosine + Phosphate <=> 2-Deoxy-D-ribose 1-phosphate + Hypoxanthine  (cytosol)
   Genes: xapA [ECIAI39_2550] or deoD [ECIAI39_4916]
   Rhea 27750, 27751; KEGG R02748; MetaNetX MNXR103348

27. Thymidine phosphorylase, EC 2.4.2.4, 2.4.2.2
   Phosphate + Thymidine <=> 2-Deoxy-D-ribose 1-phosphate + Thymine  (cytosol)
   Genes: deoA [ECIAI39_4914]
   Rhea 16040, 16038; KEGG R01570; MetaNetX MNXR104887

28. Purine-nucleoside phosphorylase (Inosine), EC 2.4.2.15, 2.4.2.1
   Inosine + Phosphate <=> Hypoxanthine + Alpha-D-Ribose 1-phosphate  (cytosol)
   Genes: xapA [ECIAI39_2550] or deoD [ECIAI39_4916]
   Rhea 27649, 27647; KEGG R01863; MetaNetX MNXR103347

29. Purine-nucleoside phosphorylase (Guanosine), EC 2.4.2.15, 2.4.2.1
   Guanosine + Phosphate <=> Guanine + Alpha-D-Ribose 1-phosphate  (cytosol)
   Genes: xapA [ECIAI39_2550] or deoD [ECIAI39_4916]
   Rhea 13236, 13234; KEGG R02147; MetaNetX MNXR103345

30. Guanine deaminase, EC 3.5.4.3
   Guanine + H2O + H+ => Ammonium + Xanthine  (cytosol)
   Genes: guaD [ECIAI39_3298]
   Rhea 14665, 14667; KEGG R01676; MetaNetX MNXR100464

31. Xanthine dehydrogenase, EC 1.17.1.4
   H2O + NAD+ + Xanthine => H+ + NADH + Urate  (cytosol)
   Genes: xdhA [ECIAI39_3281] and xdhB [ECIAI39_3282] and xdhC [ECIAI39_3283]
   Rhea 16669, 16670; KEGG R02103; MetaNetX MNXR105225

32. Xanthine phosphoribosyltransferase, EC 2.4.2.8, 2.4.2.22
   5-Phospho-alpha-D-ribose 1-diphosphate + Xanthine => Diphosphate + Xanthosine 5'-phosphate  (cytosol)
   Genes: gpt [ECIAI39_0413]
   Rhea 10800, 10803; KEGG R02142; MetaNetX MNXR105243

33. 5'-nucleotidase (XMP), EC 3.1.3.5
   H2O + Xanthosine 5'-phosphate => Phosphate + Xanthosine  (cytosol)
   Genes: surE [ECIAI39_2933]
   Rhea 28532, 28530; KEGG R02719; MetaNetX MNXR102029

34. Xanthosine hydrolase, EC 3.2.2.1
   H2O + Xanthosine => D-Ribose + Xanthine  (cytosol)
   Genes: rihC [ECIAI39_0031]
   Rhea 27994, 27995; KEGG R02143; MetaNetX MNXR105245

35. Guanine phosphoribosyltransferase, EC 2.4.2.8, 2.4.2.7, 2.4.2.22
   Guanine + 5-Phospho-alpha-D-ribose 1-diphosphate => GMP + Diphosphate  (cytosol)
   Genes: gpt [ECIAI39_0413] or hpt [ECIAI39_0125]
   Rhea 25427, 25426; KEGG R01229; MetaNetX MNXR100409

36. Guanylate kinase (GMP:ATP), EC 2.7.4.8
   ATP + GMP <=> ADP + GDP  (cytosol)
   Genes: gmk [ECIAI39_4170]
   Rhea 20783, 20782; KEGG R00332; MetaNetX MNXR100144

37. 5'-nucleotidase (GMP), EC 3.1.3.5
   GMP + H2O => Guanosine + Phosphate  (cytosol)
   Genes: surE [ECIAI39_2933]
   Rhea 27715, 27716; KEGG R01227; MetaNetX MNXR100381

38. Guanosine kinase, EC 2.7.1.73
   ATP + Guanosine => ADP + GMP + H+  (cytosol)
   Genes: gsk [ECIAI39_0194]
   Rhea 27711, 27710; KEGG R01228; MetaNetX MNXR100432

39. Pyrimidine-nucleoside phosphorylase (uracil), EC 2.4.2.3, 2.4.2.2
   Phosphate + Uridine <=> Alpha-D-Ribose 1-phosphate + Uracil  (cytosol)
   Genes: udp [ECIAI39_3171]
   Rhea 24391, 24388; KEGG R01876; MetaNetX MNXR103377

40. Dihydrouracil dehydrogenase (NAD), EC 1.3.1.1
   5,6-dihydrouracil + NAD+ <=> H+ + NADH + Uracil  (cytosol)
   Genes: yeiA [ECIAI39_2286] and yeiT [ECIAI39_2285]
   Rhea 20189, 20192; KEGG R00977; MetaNetX MNXR97816

41. Pyrimidine oxygenase
   H+ + NADH + O2 + Uracil => NAD+ + Ureidoacrylate peracid  (cytosol)
   Genes: rutA [ECIAI39_2143] and rutF [ECIAI39_2148]
   MetaNetX MNXR103383

42. Peroxyureidoacrylate hydrolase, EC 3.5.1.110
   H2O + Ureidoacrylate peracid => Carbamate + H+ + Peroxyaminoacrylate  (cytosol)
   Genes: rutB [ECIAI39_2144]
   Rhea 31592, 31594; KEGG R09947; MetaNetX MNXR105143

43. Carbamate deaminase, EC 4.2.1.104, 3.5.1.110
   Carbamate + 2 H+ => CO2 + Ammonium  (cytosol)
   Genes: none (spontaneous)
   Rhea 15652, 15651; KEGG R07316; MetaNetX MNXR96481

44. Peroxyaminoacrylate reductase
   NADH + Peroxyaminoacrylate => 3-Aminoacrylate + H2O + NAD+  (cytosol)
   Genes: rutC [ECIAI39_2145]
   MetaNetX MNXR103056

45. 3-aminoacrylate hydrolase, EC 3.5.1.-
   3-Aminoacrylate + H2O + H+ => Malonate semialdehyde + Ammonium  (cytosol)
   Genes: rutD [ECIAI39_2146]
   Rhea 34948, 34947; KEGG R09983; MetaNetX MNXR94854

46. Malonic semialdehyde reductase, EC 1.1.1.298, 1.1.1.-
   H+ + Malonate semialdehyde + NADPH => 3-Hydroxypropanoate + NADP+  (cytosol)
   Genes: rutE [ECIAI39_2147] or ydfG [ECIAI39_1842]
   Rhea 26439, 26438; KEGG R09289; MetaNetX MNXR101737

47. Uracil phosphoribosyltransferase, EC 2.4.2.9
   5-Phospho-alpha-D-ribose 1-diphosphate + Uracil => Diphosphate + UMP  (cytosol)
   Genes: upp [ECIAI39_2639]
   Rhea 13018, 13019; KEGG R00966; MetaNetX MNXR105142

48. 5'-nucleotidase (UMP), EC 3.1.3.5
   H2O + UMP => Phosphate + Uridine  (cytosol)
   Genes: surE [ECIAI39_2933] or yjjG [ECIAI39_4845]
   Rhea 29362, 29360; KEGG R00963; MetaNetX MNXR102032

49. Uridine kinase (GTP:Uridine), EC 2.7.1.48
   GTP + Uridine => GDP + H+ + UMP  (cytosol)
   Genes: udk [ECIAI39_0947]
   Rhea 27650, 27651; KEGG R00968; MetaNetX MNXR105163

50. UMP kinase, EC 2.7.4.4, 2.7.4.22, 2.7.4.14
   ATP + UMP <=> ADP + UDP  (cytosol)
   Genes: cmk [ECIAI39_2237] or pyrH [ECIAI39_0173]
   Rhea 24400, 24402; KEGG R00158; MetaNetX MNXR105118

51. Insosine kinase, EC 2.7.1.73
   ATP + Inosine => ADP + H+ + IMP  (cytosol)
   Genes: gsk [ECIAI39_0194]
   Rhea 21142, 21143; KEGG R01131; MetaNetX MNXR100845

52. Ap4A synthetase, EC 2.7.7
   2 ATP + H+ => P1,P4-Bis(5'-adenosyl) tetraphosphate + Diphosphate  (cytosol)
   Genes: lysS [ECIAI39_3306]
   Rhea 34936, 34935; MetaNetX MNXR95858

53. Ap4A hydrolase, EC 3.6.1.41
   P1,P4-Bis(5'-adenosyl) tetraphosphate + H2O => 2 ADP + 2 H+  (cytosol)
   Genes: apaH [ECIAI39_0052]
   Rhea 24254, 24253; KEGG R00125; MetaNetX MNXR95856

54. Ap5A hydrolase, EC 3.6.1.61
   P1,P5-Bis(5'-adenosyl) pentaphosphate + H2O => ADP + ATP + 2 H+  (cytosol)
   Genes: apaH [ECIAI39_0052]
   Rhea 30528, 30530; KEGG R09880; MetaNetX MNXR95859

55. ATP amine hydrolysis (spontaneous), EC 3.5.4.17, 3.5.4.18
   ATP + H2O + H+ => ITP + Ammonium  (cytosol)
   Genes: none (spontaneous)
   Rhea 13038, 13040; KEGG R00088; MetaNetX MNXR96130

56. Adentylate kinase (ITP)
   AMP + ITP <=> ADP + IDP  (cytosol)
   Genes: adk [ECIAI39_0197]
   Rhea 29868, 29870; MetaNetX MNXR95453

57. Nucleoside triphosphate pyrophosphorylase (itp), EC 3.6.1.8, 3.6.1.-, 3.6.1.9
   H2O + ITP => H+ + IMP + Diphosphate  (cytosol)
   Genes: yggV [ECIAI39_3372]
   Rhea 29399, 29402; KEGG R00720; MetaNetX MNXR102056

58. Nucleoside-triphosphatase (ITP), EC 3.6.1.5
   H2O + ITP => H+ + IDP + Phosphate  (cytosol)
   Genes: rsgA [ECIAI39_4626] or yjjX [ECIAI39_4927]
   Rhea 28331, 28332; KEGG R00719; MetaNetX MNXR100892

59. CMP nucleosidase, EC 3.2.2.10
   CMP + H2O => Cytosine + Alpha-D-Ribose 5-phosphate  (cytosol)
   MetaNetX MNXR96804

60. Cytosine deaminase, EC 3.5.4.1
   Cytosine + H2O + H+ => Ammonium + Uracil  (cytosol)
   Genes: codA [ECIAI39_0343]
   Rhea 20605, 20606; KEGG R00974; MetaNetX MNXR96927

61. Cytidylate kinase (CMP), EC 2.7.4.25, 2.7.4.14
   ATP + CMP <=> ADP + CDP  (cytosol)
   Genes: cmk [ECIAI39_2237]
   Rhea 11603, 11601; KEGG R00512; MetaNetX MNXR97047

62. Nucleoside-diphosphate kinase (ATP:CDP), EC 2.7.4.6
   ATP + CDP <=> ADP + CTP  (cytosol)
   Genes: ndk [ECIAI39_2719] or adk [ECIAI39_0197]
   Rhea 25240, 25239; KEGG R00570; MetaNetX MNXR101936

63. Nucleoside-triphosphatase (CTP), EC 3.6.1.5, 3.6.1.15
   CTP + H2O => CDP + H+ + Phosphate  (cytosol)
   Genes: rsgA [ECIAI39_4626]
   Rhea 29389, 29387; KEGG R00569; MetaNetX MNXR102045

64. Ribonucleoside-diphosphate reductase (CDP), EC 1.17.4.1
   CDP + Reduced thioredoxin => DCDP + H2O + Oxidized thioredoxin  (cytosol)
   Genes: ((nrdA [ECIAI39_2376] and nrdB [ECIAI39_2377]) and trxA [ECIAI39_3006]) or ((nrdA [ECIAI39_2376] and nrdB [ECIAI39_2377]) and trxC [ECIAI39_2790])
   KEGG R02024; MetaNetX MNXR104064

65. Cytidylate kinase (dCMP), EC 2.7.4.13, 2.7.4.14, 2.7.4.25
   ATP + DCMP <=> ADP + DCDP  (cytosol)
   Genes: cmk [ECIAI39_2237]
   Rhea 25096, 25094; KEGG R01665; MetaNetX MNXR97053

66. Nucleoside-diphosphate kinase (ATP:dCDP), EC 2.7.4.6
   ATP + DCDP <=> ADP + DCTP  (cytosol)
   Genes: adk [ECIAI39_0197] or ndk [ECIAI39_2719]
   Rhea 27678, 27681; KEGG R02326; MetaNetX MNXR101939

67. DCTP deaminase, EC 3.5.4.13
   DCTP + H2O + H+ => DUTP + Ammonium  (cytosol)
   Genes: dcd [ECIAI39_0948]
   Rhea 22683, 22681; KEGG R02325; MetaNetX MNXR97201

68. DUTP diphosphatase, EC 3.6.1.-, 3.6.1.23, 3.6.1.9
   DUTP + H2O => DUMP + H+ + Diphosphate  (cytosol)
   Genes: dut [ECIAI39_4158] or yfaO [ECIAI39_2398]
   Rhea 10251, 10249; KEGG R02100; MetaNetX MNXR97822

69. 5'-nucleotidase (dUMP), EC 3.1.3.5, 3.1.3.89
   DUMP + H2O => Deoxyuridine + Phosphate  (cytosol)
   Genes: yfbR [ECIAI39_2438] or surE [ECIAI39_2933] or yjjG [ECIAI39_4845]
   Rhea 29358, 29355; KEGG R02102; MetaNetX MNXR102028

70. Deoxyuridine kinase (ATP:Deoxyuridine), EC 2.7.1.145, 2.7.1.21
   ATP + Deoxyuridine => ADP + DUMP + H+  (cytosol)
   Genes: tdk [ECIAI39_1573]
   Rhea 28209, 28206; KEGG R02099; MetaNetX MNXR97817

71. Thymidylate synthase, EC 2.1.1.45
   DUMP + 5,10-Methylenetetrahydrofolate => 7,8-Dihydrofolate + DTMP  (cytosol)
   Genes: thyA [ECIAI39_3246]
   Rhea 12106, 12104; KEGG R02101; MetaNetX MNXR104889

72. DTMP kinase, EC 2.7.4.13, 2.7.4.12, 2.7.4.9
   ATP + DTMP <=> ADP + DTDP  (cytosol)
   Genes: tmk [ECIAI39_2063]
   Rhea 13520, 13518; KEGG R02094; MetaNetX MNXR97804

73. Nucleoside-diphosphate kinase (ATP:dTDP), EC 2.7.4.6
   ATP + DTDP <=> ADP + DTTP  (cytosol)
   Genes: adk [ECIAI39_0197] or ndk [ECIAI39_2719]
   Rhea 27682, 27684; KEGG R02093; MetaNetX MNXR101937

74. Nucleoside triphosphate pyrophosphorylase (dttp), EC 3.6.1.19, 3.6.1.9
   DTTP + H2O => DTMP + H+ + Diphosphate  (cytosol)
   Genes: mazG [ECIAI39_3200] or yfaO [ECIAI39_2398]
   Rhea 28537, 28534; KEGG R11323; MetaNetX MNXR97809

75. 5'-nucleotidase (dTMP), EC 3.1.3.35, 3.1.3.89, 3.1.3.5
   DTMP + H2O => Phosphate + Thymidine  (cytosol)
   Genes: yfbR [ECIAI39_2438] or surE [ECIAI39_2933] or yjjG [ECIAI39_4845]
   Rhea 11081, 11083; KEGG R01569; MetaNetX MNXR102035

76. Thymidine kinase (ATP:thymidine), EC 2.7.1.145, 2.7.1.21
   ATP + Thymidine => ADP + DTMP + H+  (cytosol)
   Genes: tdk [ECIAI39_1573]
   Rhea 19130, 19132; KEGG R01567; MetaNetX MNXR104885

77. Uridylate kinase (dUMP), EC 2.7.4.13, 2.7.4.4, 2.7.4.9
   ATP + DUMP <=> ADP + DUDP  (cytosol)
   Genes: pyrH [ECIAI39_0173]
   Rhea 30658, 30655; KEGG R02098; MetaNetX MNXR105160

78. Nucleoside-diphosphate kinase (ATP:dUDP), EC 2.7.4.6
   ATP + DUDP <=> ADP + DUTP  (cytosol)
   Genes: ndk [ECIAI39_2719] or adk [ECIAI39_0197]
   Rhea 28584, 28583; KEGG R02331; MetaNetX MNXR101938

79. Nucleoside triphosphate pyrophosphorylase (dctp), EC 3.6.1.9, 3.6.1.12, 3.6.1.65
   DCTP + H2O => DCMP + H+ + Diphosphate  (cytosol)
   Genes: mazG [ECIAI39_3200] or yfaO [ECIAI39_2398] or nudG [ECIAI39_1295]
   Rhea 22637, 22636; KEGG R01668; MetaNetX MNXR97203

80. 5'-nucleotidase (dCMP), EC 3.1.3.5, 3.1.3.89
   DCMP + H2O => Deoxycytidine + Phosphate  (cytosol)
   Genes: surE [ECIAI39_2933] or yfbR [ECIAI39_2438]
   Rhea 29364, 29365; KEGG R01664; MetaNetX MNXR102033

81. Deoxycytidine deaminase, EC 3.5.4.5
   Deoxycytidine + H2O + H+ => Deoxyuridine + Ammonium  (cytosol)
   Genes: cdd [ECIAI39_2282]
   Rhea 13436, 13434; KEGG R02485; MetaNetX MNXR97207

82. Ribonucleoside-diphosphate reductase (CDP) (glutaredoxin)
   CDP + Glutaredoxin (reduced) => DCDP + Glutaredoxin (oxidized) + H2O  (cytosol)
   Genes: (grxA [ECIAI39_0828] and (nrdE [ECIAI39_2865] and nrdF [ECIAI39_2866])) or (grxC [ECIAI39_4131] and (nrdE [ECIAI39_2865] and nrdF [ECIAI39_2866])) or (ydhD [ECIAI39_1402] and (nrdE [ECIAI39_2865] and nrdF [ECIAI39_2866])) or (grxB [ECIAI39_2099] and (nrdE [ECIAI39_2865] and nrdF [ECIAI39_2866]))
   MetaNetX MNXR104065

83. Nucleoside triphosphate pyrophosphorylase (ctp), EC 3.6.1.8, 3.6.1.9, 3.6.1.65
   CTP + H2O => CMP + H+ + Diphosphate  (cytosol)
   Genes: nudG [ECIAI39_1295] or mazG [ECIAI39_3200]
   Rhea 27765, 27763; KEGG R00515; MetaNetX MNXR102053

84. Ribonucleoside-triphosphate reductase (CTP) (flavodoxin)
   CTP + 2 Flavodoxin reduced + 2 H+ => DCTP + 2 Flavodoxin semi oxidized + H2O  (cytosol)
   Genes: (fldA [ECIAI39_0642] and fpr [ECIAI39_3072] and nrdD [ECIAI39_4713] and nrdG [ECIAI39_4712]) or (fldB [ECIAI39_3311] and fpr [ECIAI39_3072] and nrdD [ECIAI39_4713] and nrdG [ECIAI39_4712]) or (fldA [ECIAI39_0642] and nrdD [ECIAI39_4713]) or (fldB [ECIAI39_3311] and nrdD [ECIAI39_4713])
   MetaNetX MNXR104078

85. Gp4G hydrolase
   P1,P4-Bis(5'-guanosyl) tetraphosphate + H2O => 2 GDP + 2 H+  (cytosol)
   Genes: apaH [ECIAI39_0052]
   Rhea 30204, 30205; MetaNetX MNXR100398

86. GTP amine hydrolysis (spontaneous)
   GTP + H2O + H+ => Ammonium + XTP  (cytosol)
   Genes: none (spontaneous)
   MetaNetX MNXR100459

87. Nucleoside-triphosphatase (XTP), EC 3.6.1
   H2O + XTP => H+ + Phosphate + XDP  (cytosol)
   Genes: yjjX [ECIAI39_4927]
   Rhea 28406, 28409; MetaNetX MNXR102041

88. Nucleoside triphosphate pyrophosphorylase (xtp), EC 3.6.1.66, 3.6.1.-
   H2O + XTP => H+ + Diphosphate + Xanthosine 5'-phosphate  (cytosol)
   Genes: yggV [ECIAI39_3372]
   Rhea 28613, 28610; KEGG R02720; MetaNetX MNXR102051

89. Guanylate cyclase, EC 4.6.1.2, 4.6.1.1
   GTP => 3',5'-Cyclic GMP + Diphosphate  (cytosol)
   Rhea 13668, 13667; KEGG R00434; MetaNetX MNXR100463

90. 3',5'-cyclic-nucleotide phosphodiesterase, EC 3.1.4.35, 3.1.4.17
   3',5'-Cyclic GMP + H2O => GMP + H+  (cytosol)
   Genes: dosP
   Rhea 16957, 16958; KEGG R01234; MetaNetX MNXR100078

91. Nucleoside triphosphate tripolyhydrolase
   GTP + H2O => Guanosine + Inorganic triphosphate  (cytosol)
   Genes: dgt [ECIAI39_0164]
   Rhea 30562, 30559; MetaNetX MNXR102058

92. 5'-nucleotidase (XMP), EC 3.1.3.5
   H2O + Xanthosine 5'-phosphate => Phosphate + Xanthosine  (periplasm)
   Genes: aphA [ECIAI39_4476]
   Rhea 28532, 28530; KEGG R02719; MetaNetX MNXR102029

93. 5'-nucleotidase (IMP), EC 3.1.3.5, 3.1.3.99
   H2O + IMP => Inosine + Phosphate  (periplasm)
   Genes: aphA [ECIAI39_4476]
   Rhea 27721, 27718; KEGG R01126; MetaNetX MNXR102030

94. 5'-nucleotidase (dIMP) (periplasm)
   DIMP C10H12N4O7P + H2O => Deoxyinosine + Phosphate  (periplasm)
   Genes: aphA [ECIAI39_4476]
   Rhea 29386, 29384; MetaNetX MNXR102031

95. 5'-nucleotidase (dUMP), EC 3.1.3.5, 3.1.3.89
   DUMP + H2O => Deoxyuridine + Phosphate  (periplasm)
   Genes: aphA [ECIAI39_4476]
   Rhea 29358, 29355; KEGG R02102; MetaNetX MNXR102028

96. 5'-nucleotidase (UMP), EC 3.1.3.5
   H2O + UMP => Phosphate + Uridine  (periplasm)
   Genes: aphA [ECIAI39_4476]
   Rhea 29362, 29360; KEGG R00963; MetaNetX MNXR102032

97. 5'-nucleotidase (dCMP), EC 3.1.3.5, 3.1.3.89
   DCMP + H2O => Deoxycytidine + Phosphate  (periplasm)
   Genes: aphA [ECIAI39_4476]
   Rhea 29364, 29365; KEGG R01664; MetaNetX MNXR102033

98. 5'-nucleotidase (CMP), EC 3.1.3.5, 3.1.3.91
   CMP + H2O => Cytidine + Phosphate  (cytosol)
   Genes: surE [ECIAI39_2933]
   Rhea 29370, 29368; KEGG R00511; MetaNetX MNXR102034

99. Cytidine deaminase, EC 3.5.4.5
   Cytidine + H2O + H+ => Ammonium + Uridine  (cytosol)
   Genes: cdd [ECIAI39_2282]
   Rhea 16069, 16070; KEGG R01878; MetaNetX MNXR97039

100. Cytidine kinase (GTP), EC 2.7.1.48, 2.7.1.213
   Cytidine + GTP => CMP + GDP + H+  (cytosol)
   Genes: udk [ECIAI39_0947]
   Rhea 28165, 28164; KEGG R00517; MetaNetX MNXR97042

101. 5'-nucleotidase (CMP), EC 3.1.3.5, 3.1.3.91
   CMP + H2O => Cytidine + Phosphate  (periplasm)
   Genes: aphA [ECIAI39_4476]
   Rhea 29370, 29368; KEGG R00511; MetaNetX MNXR102034

102. 5'-nucleotidase (dTMP), EC 3.1.3.35, 3.1.3.89, 3.1.3.5
   DTMP + H2O => Phosphate + Thymidine  (periplasm)
   Genes: aphA [ECIAI39_4476]
   Rhea 11081, 11083; KEGG R01569; MetaNetX MNXR102035

103. 5'-nucleotidase (dAMP), EC 3.1.3.5, 3.1.3.89
   DAMP + H2O => Deoxyadenosine + Phosphate  (periplasm)
   Genes: aphA [ECIAI39_4476]
   Rhea 29371, 29374; KEGG R02088; MetaNetX MNXR102036

104. 5'-nucleotidase (AMP), EC 3.1.3.5
   AMP + H2O => Adenosine + Phosphate  (cytosol)
   Genes: surE [ECIAI39_2933]
   Rhea 29376, 29378; KEGG R00183; MetaNetX MNXR102037

105. Adenosine deaminase, EC 3.5.4.4
   Adenosine + H2O + H+ => Inosine + Ammonium  (cytosol)
   Genes: add [ECIAI39_1434]
   Rhea 24411, 24408; KEGG R01560; MetaNetX MNXR95432

106. Adenosine kinase, EC 2.7.1.74, 2.7.1.20
   Adenosine + ATP => ADP + AMP + H+  (cytosol)
   Genes: adk [ECIAI39_0197]
   Rhea 20827, 20824; KEGG R00185; MetaNetX MNXR95456

107. 5'-nucleotidase (AMP), EC 3.1.3.5
   AMP + H2O => Adenosine + Phosphate  (periplasm)
   Genes: aphA [ECIAI39_4476]
   Rhea 29376, 29378; KEGG R00183; MetaNetX MNXR102037

108. 5'-nucleotidase (dGMP), EC 3.1.3.5, 3.1.3.89
   DGMP + H2O => Deoxyguanosine + Phosphate  (periplasm)
   Genes: aphA [ECIAI39_4476]
   Rhea 29382, 29380; KEGG R01968; MetaNetX MNXR102038

109. 5'-nucleotidase (GMP), EC 3.1.3.5
   GMP + H2O => Guanosine + Phosphate  (periplasm)
   Genes: aphA [ECIAI39_4476]
   Rhea 27715, 27716; KEGG R01227; MetaNetX MNXR100381

110. Nucleoside-triphosphatase (GTP), EC 3.6.1.5, 3.6.5.5, 3.6.1.15, 3.6.5.3, 3.6.5.1, 3.6.5.2, 3.6.5.6, 3.6.5.4
   GTP + H2O => GDP + H+ + Phosphate  (cytosol)
   Genes: rsgA [ECIAI39_4626]
   Rhea 19669, 19671; KEGG R00335; MetaNetX MNXR102043

111. Nucleoside-triphosphatase (GTP) (periplasm), EC 3.6.1.5, 3.6.5.5, 3.6.1.15, 3.6.5.3, 3.6.5.1, 3.6.5.2, 3.6.5.6, 3.6.5.4
   GTP + H2O => GDP + H+ + Phosphate  (periplasm)
   Genes: appA [ECIAI39_2166]
   Rhea 19669, 19671; KEGG R00335; MetaNetX MNXR102043

112. Nucleoside triphosphate pyrophosphorylase (gtp), EC 3.6.1.8, 3.6.1.-, 3.6.1.9
   GTP + H2O => GMP + H+ + Diphosphate  (cytosol)
   Genes: mutT [ECIAI39_0102] or mazG [ECIAI39_3200]
   Rhea 29391, 29392; KEGG R00426; MetaNetX MNXR102052

113. Nucleoside triphosphate pyrophosphorylase (atp), EC 3.6.1.8, 3.6.1.9
   ATP + H2O => AMP + H+ + Diphosphate  (cytosol)
   Genes: mazG [ECIAI39_3200]
   Rhea 14248, 14247; KEGG R00087; MetaNetX MNXR102054

114. Nucleoside-diphosphate kinase (ATP:GDP), EC 2.7.4.6
   ATP + GDP <=> ADP + GTP  (cytosol)
   Genes: adk [ECIAI39_0197] or ndk [ECIAI39_2719]
   Rhea 27689, 27686; KEGG R00330; MetaNetX MNXR96119

115. Nucleoside-diphosphate kinase (ATP:UDP), EC 2.7.4.6
   ATP + UDP <=> ADP + UTP  (cytosol)
   Genes: adk [ECIAI39_0197] or ndk [ECIAI39_2719]
   Rhea 25101, 25098; KEGG R00156; MetaNetX MNXR101935

116. Nucleoside triphosphate pyrophosphorylase (utp), EC 3.6.1.8, 3.6.1.9
   H2O + UTP => H+ + Diphosphate + UMP  (cytosol)
   Genes: mazG [ECIAI39_3200]
   Rhea 29397, 29398; KEGG R00662; MetaNetX MNXR102055

117. Ribonucleoside-triphosphate reductase (UTP) (flavodoxin)
   2 Flavodoxin reduced + 2 H+ + UTP => DUTP + 2 Flavodoxin semi oxidized + H2O  (cytosol)
   Genes: (fldA [ECIAI39_0642] and fpr [ECIAI39_3072] and nrdD [ECIAI39_4713] and nrdG [ECIAI39_4712]) or (fldB [ECIAI39_3311] and fpr [ECIAI39_3072] and nrdD [ECIAI39_4713] and nrdG [ECIAI39_4712]) or (fldA [ECIAI39_0642] and nrdD [ECIAI39_4713]) or (fldB [ECIAI39_3311] and nrdD [ECIAI39_4713])
   MetaNetX MNXR104081

118. Ribonucleoside-diphosphate reductase (ADP), EC 1.17.4.1
   ADP + Reduced thioredoxin => DADP + H2O + Oxidized thioredoxin  (cytosol)
   Genes: ((nrdA [ECIAI39_2376] and nrdB [ECIAI39_2377]) and trxC [ECIAI39_2790]) or ((nrdA [ECIAI39_2376] and nrdB [ECIAI39_2377]) and trxA [ECIAI39_3006])
   KEGG R02017; MetaNetX MNXR104060

119. Deoxyadenylate kinase, EC 2.7.4.11, 2.7.4.13, 2.7.4.3
   ATP + DAMP <=> ADP + DADP  (cytosol)
   Genes: adk [ECIAI39_0197]
   Rhea 23100, 23103; KEGG R01547; MetaNetX MNXR96117

120. Nucleoside-diphosphate kinase (ATP:dADP), EC 2.7.4.6
   ATP + DADP <=> ADP + DATP  (cytosol)
   Genes: adk [ECIAI39_0197] or ndk [ECIAI39_2719]
   Rhea 27675, 27674; KEGG R01137; MetaNetX MNXR101940

121. DATP amine hydrolysis (spontaneous)
   DATP + H2O + H+ => DITP(4-) + Ammonium  (cytosol)
   Genes: none (spontaneous)
   MetaNetX MNXR97174

122. Nucleoside-triphosphatase (dITP)
   DITP(4-) + H2O => DIDP; 2'-deoxyinosine-5'-diphosphate(3-) + H+ + Phosphate  (cytosol)
   Genes: yjjX [ECIAI39_4927]
   Rhea 30862, 30860; MetaNetX MNXR102040

123. Nucleoside triphosphate pyrophosphorylase (ditp), EC 3.6.1.66, 3.6.1.-
   DITP(4-) + H2O => DIMP C10H12N4O7P + H+ + Diphosphate  (cytosol)
   Genes: yggV [ECIAI39_3372]
   Rhea 28343, 28342; KEGG R03531; MetaNetX MNXR102050

124. 5'-nucleotidase (dIMP)
   DIMP C10H12N4O7P + H2O => Deoxyinosine + Phosphate  (cytosol)
   Genes: yfbR [ECIAI39_2438] or surE [ECIAI39_2933]
   Rhea 29386, 29384; MetaNetX MNXR102031

125. Nucleoside triphosphate pyrophosphorylase (datp), EC 3.6.1.19, 3.6.1.9
   DATP + H2O => DAMP + H+ + Diphosphate  (cytosol)
   Genes: mazG [ECIAI39_3200] or nudB [ECIAI39_1184]
   Rhea 28336, 28337; MetaNetX MNXR97173

126. 5'-nucleotidase (dAMP), EC 3.1.3.5, 3.1.3.89
   DAMP + H2O => Deoxyadenosine + Phosphate  (cytosol)
   Genes: yfbR [ECIAI39_2438] or surE [ECIAI39_2933]
   Rhea 29371, 29374; KEGG R02088; MetaNetX MNXR102036

127. Deoxyadenosine deaminase, EC 3.5.4.4
   Deoxyadenosine + H2O + H+ => Deoxyinosine + Ammonium  (cytosol)
   Genes: add [ECIAI39_1434]
   Rhea 28193, 28190; KEGG R02556; MetaNetX MNXR97076

128. Ribonucleoside-diphosphate reductase (ADP) (glutaredoxin)
   ADP + Glutaredoxin (reduced) => DADP + Glutaredoxin (oxidized) + H2O  (cytosol)
   Genes: (grxB [ECIAI39_2099] and (nrdE [ECIAI39_2865] and nrdF [ECIAI39_2866])) or (grxC [ECIAI39_4131] and (nrdE [ECIAI39_2865] and nrdF [ECIAI39_2866])) or (ydhD [ECIAI39_1402] and (nrdE [ECIAI39_2865] and nrdF [ECIAI39_2866])) or (grxA [ECIAI39_0828] and (nrdE [ECIAI39_2865] and nrdF [ECIAI39_2866]))
   MetaNetX MNXR104061

129. Ribonucleoside-diphosphate reductase (GDP), EC 1.17.4.1
   GDP + Reduced thioredoxin => DGDP + H2O + Oxidized thioredoxin  (cytosol)
   Genes: ((nrdA [ECIAI39_2376] and nrdB [ECIAI39_2377]) and trxA [ECIAI39_3006]) or ((nrdA [ECIAI39_2376] and nrdB [ECIAI39_2377]) and trxC [ECIAI39_2790])
   KEGG R02019; MetaNetX MNXR104062

130. Deoxyguanylate kinase (dGMP:ATP), EC 2.7.4.13, 2.7.4.12, 2.7.4.8
   ATP + DGMP <=> ADP + DGDP  (cytosol)
   Genes: gmk [ECIAI39_4170]
   Rhea 12697, 12699; KEGG R02090; MetaNetX MNXR97320

131. Nucleoside-diphosphate kinase (ATP:dGDP), EC 2.7.4.6
   ATP + DGDP <=> ADP + DGTP  (cytosol)
   Genes: adk [ECIAI39_0197] or ndk [ECIAI39_2719]
   Rhea 27692, 27690; KEGG R01857; MetaNetX MNXR96118

132. Nucleoside triphosphate tripolyhydrolase, EC 3.1.5.1
   DGTP + H2O => Deoxyguanosine + Inorganic triphosphate  (cytosol)
   Genes: dgt [ECIAI39_0164]
   Rhea 15196, 15195; KEGG R01856; MetaNetX MNXR102057

133. Nucleoside triphosphate pyrophosphorylase (dgtp), EC 3.6.1.-, 3.6.1.19, 3.6.1.9
   DGTP + H2O => DGMP + H+ + Diphosphate  (cytosol)
   Genes: mutT [ECIAI39_0102] or mazG [ECIAI39_3200]
   Rhea 28364, 28363; KEGG R01855; MetaNetX MNXR102049

134. 5'-nucleotidase (dGMP), EC 3.1.3.5, 3.1.3.89
   DGMP + H2O => Deoxyguanosine + Phosphate  (cytosol)
   Genes: yfbR [ECIAI39_2438] or surE [ECIAI39_2933]
   Rhea 29382, 29380; KEGG R01968; MetaNetX MNXR102038

135. Ribonucleoside-diphosphate reductase (GDP) (glutaredoxin)
   GDP + Glutaredoxin (reduced) => DGDP + Glutaredoxin (oxidized) + H2O  (cytosol)
   Genes: (grxA [ECIAI39_0828] and (nrdE [ECIAI39_2865] and nrdF [ECIAI39_2866])) or (grxC [ECIAI39_4131] and (nrdE [ECIAI39_2865] and nrdF [ECIAI39_2866])) or (grxB [ECIAI39_2099] and (nrdE [ECIAI39_2865] and nrdF [ECIAI39_2866])) or (ydhD [ECIAI39_1402] and (nrdE [ECIAI39_2865] and nrdF [ECIAI39_2866]))
   MetaNetX MNXR104063

136. Ribonucleoside-diphosphate reductase (UDP), EC 1.17.4.1
   Reduced thioredoxin + UDP => DUDP + H2O + Oxidized thioredoxin  (cytosol)
   Genes: ((nrdA [ECIAI39_2376] and nrdB [ECIAI39_2377]) and trxA [ECIAI39_3006]) or ((nrdA [ECIAI39_2376] and nrdB [ECIAI39_2377]) and trxC [ECIAI39_2790])
   KEGG R02018; MetaNetX MNXR104066

137. Ribonucleoside-diphosphate reductase (UDP) (glutaredoxin)
   Glutaredoxin (reduced) + UDP => DUDP + Glutaredoxin (oxidized) + H2O  (cytosol)
   Genes: (grxA [ECIAI39_0828] and (nrdE [ECIAI39_2865] and nrdF [ECIAI39_2866])) or (grxB [ECIAI39_2099] and (nrdE [ECIAI39_2865] and nrdF [ECIAI39_2866])) or (grxC [ECIAI39_4131] and (nrdE [ECIAI39_2865] and nrdF [ECIAI39_2866])) or (ydhD [ECIAI39_1402] and (nrdE [ECIAI39_2865] and nrdF [ECIAI39_2866]))
   MetaNetX MNXR104067

138. Ribonucleoside-triphosphate reductase (ATP) (flavodoxin)
   ATP + 2 Flavodoxin reduced + 2 H+ => DATP + 2 Flavodoxin semi oxidized + H2O  (cytosol)
   Genes: (fldA [ECIAI39_0642] and fpr [ECIAI39_3072] and nrdD [ECIAI39_4713] and nrdG [ECIAI39_4712]) or (fldB [ECIAI39_3311] and fpr [ECIAI39_3072] and nrdD [ECIAI39_4713] and nrdG [ECIAI39_4712]) or (fldA [ECIAI39_0642] and nrdD [ECIAI39_4713]) or (fldB [ECIAI39_3311] and nrdD [ECIAI39_4713])
   MetaNetX MNXR104072

139. Ribonucleoside-triphosphate reductase (GTP) (flavodoxin)
   2 Flavodoxin reduced + GTP + 2 H+ => DGTP + 2 Flavodoxin semi oxidized + H2O  (cytosol)
   Genes: (fldA [ECIAI39_0642] and fpr [ECIAI39_3072] and nrdD [ECIAI39_4713] and nrdG [ECIAI39_4712]) or (fldB [ECIAI39_3311] and fpr [ECIAI39_3072] and nrdD [ECIAI39_4713] and nrdG [ECIAI39_4712]) or (fldA [ECIAI39_0642] and nrdD [ECIAI39_4713]) or (fldB [ECIAI39_3311] and nrdD [ECIAI39_4713])
   MetaNetX MNXR104075

140. Nicotinate-nucleotide adenylyltransferase, EC 2.7.7.18, 2.7.7.1
   ATP + H+ + Nicotinate D-ribonucleotide <=> Deamino-NAD+ + Diphosphate  (cytosol)
   Genes: nadD [ECIAI39_0614]
   Rhea 22863, 22861; KEGG R03005; MetaNetX MNXR101978

Genes: cpdB, nudE, nudF, apt, add, ade, adk, cyaA, amn, apaH, lysS, rutD, cdd, udk, cmk, codA, dut, yfaO, dcd, gmk, tmk, yeiA, yeiT, tdk, deoA, deoD, gsk, guaD, gpt, hpt, xdhA, xdhB, xdhC, rihC, rutE, ydfG, yggV, dgt, yfbR, surE, yjjG, aphA, rsgA, yjjX, appA, mutT, mazG, nudG, nudB, dosP, ndk, rutC, nrdA, nrdB, trxC, trxA, grxB, nrdE, nrdF, grxC, ydhD, grxA, xapA, fldA, fpr, nrdD, nrdG, fldB, udp, rutA, rutF, nadD, thyA, upp, rutB, pyrH

Subsystem: Nucleotide Salvage Pathway